Therapeutic targets and example drugs that target neural regulation of tumor progression and symptoms
Cancer Neuroscience: Decoding Neural Circuitry in Tumor Evolution for Targeted Therapy. Mengyu Yuan, et al. Adv Sci (Weinh). 2025 Oct;12(38). PMC12520486, F8

Therapeutic targets and example drugs that target neural regulation of tumor progression and symptoms. This schematic summarizes key molecular targets and corresponding drugs designed to disrupt neural–tumor interactions and associated pathological processes. Annotations are provided below for each molecular target, and the corresponding therapeutic drugs are shown in the figure. AMPAR: A glutamate receptor that mediates excitatory synaptic input to glioma cells. AMPAR antagonists Perampanel and Talampanel inhibit glioma‐associated epilepsy and tumor progression by blocking glutamatergic signaling; Gap junctions: Intercellular channels facilitating communication among tumor cells. Meclofenamate is a gap junction inhibitor that suppresses tumor microtube formation and progression. NLGN3 is a synaptic adhesion molecule shed by neurons that promotes glioma growth. The metalloprotease ADAM10 cleaves NLGN3; INCB7839 is an ADAM10 inhibitor currently in clinical trials to block this pathway. Adrenergic receptors are receptors for catecholamines released by sympathetic nerves, which promote tumor progression. Propranolol, a β‐adrenergic receptor blocker, has demonstrated efficacy in reducing tumor growth; TrkB: A receptor for BDNF involved in tumor metastasis. Larotrectinib and entrectinib are Trk inhibitors that induce cancer cell death and inhibit metastatic spread. NGF is a neurotrophin that drives neuropathic pain associated with perineural invasion in cancers. Tanezumab is a monoclonal antibody against NGF that is used to alleviate cancer‐related neuropathic pain

Possible Homo sapiens genes, matched automatically to the figure's text: NLGN3, ADAM10, NGF
